Oncogenic mechanism of A9 nicotinic acetylcholine receptor (A9 nAChR) in triple-negative breast cancer (TNBC)
The neuroimmune axis in breast cancer: from mechanistic insights to clinical applications. Yimao Wu, et al. BMC Med. 2026;24(NA). PMC13276998, F4

Oncogenic mechanism of α9 nicotinic acetylcholine receptor (α9 nAChR) in triple-negative breast cancer (TNBC). α9 nAChR (encoded by CHRNA9) is overexpressed in TNBC cells and activated by acetylcholine (ACh) secreted by immune cells or T cells. Intracellularly, α9 nAChR activation drives two pro-tumor pathways: (1) The AKT/ERK/STAT3 pathway: α9 nAChR activates PI3K-AKT, Ras-Raf-ERK, and JAK-STAT3 signaling, promoting nuclear translocation of transcription factors to enhance TNBC cell proliferation; (2) The ferroptosis suppression pathway: α9 nAChR upregulates the SLC7A11/GSH/GPX4 axis (facilitating cystine uptake and GSH synthesis to clear lipid peroxides) and the Keap1/Nrf2/HO-1 axis (enhancing antioxidant capacity), jointly inhibiting ferroptosis. α9 nAChR also upregulates Bcl-2 and downregulates BAX to suppress apoptosis. The α9 nAChR antagonist αO-conotoxin GeXIVA specifically blocks this receptor, inhibiting TNBC progression

Candidate Homo sapiens genes, from OCR of the figure and alias matching: STAT3, CHRNA9, GPX4, SLC7A11, KEAP1, BAX
